LINC00689 (Homo sapiens): relations recorded in Comparative Toxicogenomics Database

LINC00689 is affected by 17beta-estradiol [PMID 31614463]; benzo[a]pyrene [PMID 27901495]; methylisothiazolinone [PMID 31629900]; pentanal [PMID 26079696].